Organism: Homo sapiens
Source: PhosphoSitePlus regulatory sites

Modified sites with a known effect (1):
- S360 phosphorylation: TARKRKPsPEPEGEV | function: activity, induced; intracellular localization | note: nuclear localization | PMID 21887377

Protein: IRF2BP2 (interferon regulatory factor 2 binding protein 2)
Protein type: Transcription, coactivator/corepressor
UniProt: Q7Z5L9
